L-glutamate degradation II (MetaCyc pathway)

2 reactions in ModelSEED biochemistry, ordered through shared intermediates.

1. 2-Oxoglutarate + L-Aspartate <=> L-Glutamate + Oxaloacetate
  L-Aspartate:2-oxoglutarate aminotransferase, rxn00260; EC 2.6.1.1; dG'0 1.1 +/- 0.1 kcal/mol (openTECR)
2. L-Aspartate <=> NH3 + Fumarate
  L-Aspartate ammonia-lyase, rxn00347; EC 3.5.1.38, 4.3.1.1; dG'0 3.1 +/- 0.3 kcal/mol (openTECR)

Classes: L-glutamate Degradation; Proteinogenic Amino Acid Biosynthesis; Amino Acid Biosynthesis; Proteinogenic Amino Acid Degradation; Amino Acid Degradation; Metabolic Clusters; Degradation/Utilization/Assimilation

Contained in: superpathway of L-aspartate and L-asparagine biosynthesis

Contains: L-aspartate biosynthesis; L-aspartate degradation I